Reactions and enzymes of one metabolic pathway
1. L-alanine + 2-oxoglutarate = pyruvate + L-glutamate
   enzyme: aspartate transaminase (EC 2.6.1.1) [Homo sapiens GOT1L1, GOT1, GOT2; Mus musculus Got1l1, Got1, Got2; Saccharomyces cerevisiae S288C AAT2, AAT1; Escherichia coli K-12 aspC; Arabidopsis thaliana ASP1, ASP2, ASP3, ASP4, ASP5, PAT; Bacillus subtilis subsp. subtilis str. 168 aspB, yhdR]; alanine-oxo-acid transaminase (EC 2.6.1.12); alanine transaminase (EC 2.6.1.2) [Homo sapiens GPT, GPT2; Mus musculus Gpt, Gpt2; Saccharomyces cerevisiae S288C ALT1; Escherichia coli K-12 alaA, alaC; Arabidopsis thaliana ALAAT1, ALAAT2, GGAT1, GGAT2]; 2-aminoethylphosphonate-pyruvate transaminase (EC 2.6.1.37); 2-aminoadipate transaminase (EC 2.6.1.39) [Homo sapiens AADAT; Mus musculus Aadat; Saccharomyces cerevisiae S288C ARO8]; glycine transaminase (EC 2.6.1.4) [Homo sapiens AADAT; Mus musculus Aadat; Arabidopsis thaliana GGAT1, GGAT2]; branched-chain-amino-acid transaminase (EC 2.6.1.42) [Homo sapiens BCAT1, BCAT2; Mus musculus Bcat1, Bcat2; Saccharomyces cerevisiae S288C BAT1, BAT2; Escherichia coli K-12 ilvE; Arabidopsis thaliana BCAT1, BCAT2, BCAT3, BCAT5, BCAT6; Bacillus subtilis subsp. subtilis str. 168 ilvE, ilvK]; tyrosine transaminase (EC 2.6.1.5) [Homo sapiens TAT; Mus musculus Tat; Arabidopsis thaliana ISS1, TAT]; glutamate-prephenate aminotransferase (EC 2.6.1.79) [Arabidopsis thaliana PAT]
   note: natural substrates
   ids: KEGG R00258; MetaCyc ALANINE-AMINOTRANSFERASE-RXN,RXN-13698; SABIO-RK 763; BRENDA BR47397
Gene names in square brackets are Swiss-Prot proteins with that EC number.

Pathway: L-alanine biosynthesis II (MetaCyc pathway; reactions matched in BKMS-react)